Trim72 (MGI:MGI:3612190)
Organism: Mus musculus
Type: Gene Ontology causal activity model

Annotated activities:
- Trim72 acts causally upstream of or within negative regulation of insulin receptor signaling pathway [direct assay: PMID 23965929]
- Trim72 acts causally upstream of or within proteasome-mediated ubiquitin-dependent protein catabolic process (input Irs1) [mutant phenotype: PMID 23965929]
- Trim72 acts causally upstream of or within plasma membrane repair (occurs in cell of skeletal muscle; occurs in skeletal muscle tissue) [mutant phenotype: PMID 19380584]
- Trim72 acts causally upstream of or within negative regulation of insulin-like growth factor receptor signaling pathway [genetic interaction: PMID 23965929]
- Trim72 acts causally upstream of or within negative regulation of myotube differentiation [direct assay: PMID 23965929]
- Trim72 has protein binding; input Dysf; occurs in cell of skeletal muscle; occurs in skeletal muscle tissue [physical interaction: PMID 19380584]
- Trim72 has protein binding; input Cav3; occurs in cell of skeletal muscle; occurs in skeletal muscle tissue [physical interaction: PMID 19380584]
- Trim72 has ubiquitin conjugating enzyme binding; input Ube2h [direct assay: PMID 23965929]
- Trim72 has ubiquitin protein ligase activity; input Irs1 [mutant phenotype: PMID 23965929]